Lipids IsoprenoidsMetabolism in an unnamed organism
Subsystem of plata_orig_xml (BioModels MODEL2408040005), a genome-scale metabolic model of an unnamed organism. It holds 13 reactions and 11 genes.

1. Triose-phosphate isomerase, EC 5.3.1.1
   Dihydroxyacetone_phosphate <=> Glyceraldehyde 3 phosphate  (cytoplasm)
   Genes: PF14_0378

2. Triose-phosphate isomerase, EC 5.3.1.1
   Dihydroxyacetone_phosphate <=> Glyceraldehyde 3 phosphate  (apicoplast)
   Genes: PFC0831w

3. 1-deoxy-D-xylulose-5-phosphate synthase, EC 2.2.1.7
   Glyceraldehyde 3 phosphate + H + Pyruvate => CO2 + 1 deoxy D xylulose 5 phosphate  (apicoplast)
   Genes: MAL13P1_186

4. 1-deoxy-D-xylulose-5-phosphate reductoisomerase, EC 1.1.1.267
   1 deoxy D xylulose 5 phosphate + H + Nicotinamide adenine dinucleotide phosphate reduced => 2 C methyl D erythritol 4 phosphate + NADP+  (apicoplast)
   Genes: PF14_0641

5. 2-C-methyl-D-erythritol 4-phosphate cytidylyltransferase, EC 2.7.7.60
   2 C methyl D erythritol 4 phosphate + CTP + H => 4 cytidine 5 diphospho 2 C methyl D erythritol + Diphosphate  (apicoplast)
   Genes: PFA0340w

6. 4-(cytidine 5'-diphospho)-2-C-methyl-D-erythritol kinase, EC 2.7.1.148
   4 cytidine 5 diphospho 2 C methyl D erythritol + ATP => 2 phospho 4 cytidine 5 diphospho 2 C methyl D erythritol + ADP + H  (apicoplast)
   Genes: PFE0150c

7. 2-C-methyl-D-erythritol 2,4-cyclodiphosphate synthase, EC 4.6.1.12
   2 phospho 4 cytidine 5 diphospho 2 C methyl D erythritol => 2 C methyl D erythritol 2 4 cyclodiphosphate + CMP  (apicoplast)
   Genes: PFB0420w

8. MECDPDH2 ap, EC 1.17.7.1
   2 C methyl D erythritol 2 4 cyclodiphosphate + Nicotinamide adenine dinucleotide phosphate reduced => 1 hydroxy 2 methyl 2 E butenyl 4 diphosphate + H2O + NADP+  (apicoplast)
   Genes: PF10_0221

9. 4-hydroxy-3-methylbut-2-enyl diphosphate reductase, EC 1.17.1.2
   1 hydroxy 2 methyl 2 E butenyl 4 diphosphate + H + Nicotinamide adenine dinucleotide phosphate reduced => Dimethylallyl_diphosphate + H2O + NADP+  (apicoplast)
   Genes: PFA0225w

10. 4-hydroxy-3-methylbut-2-enyl diphosphate reductase, EC 1.17.1.2
   1 hydroxy 2 methyl 2 E butenyl 4 diphosphate + H + Nicotinamide adenine dinucleotide phosphate reduced => H2O + Isopentenyl_diphosphate + NADP+  (apicoplast)
   Genes: PFA0225w

11. pyruvate kinase, EC 2.7.1.40
   ADP + H + Phosphoenolpyruvate => ATP + Pyruvate  (apicoplast)
   Genes: PF10_0363

12. Pyruvate kinase, EC 2.7.1.40
   ADP + H + Phosphoenolpyruvate => ATP + Pyruvate  (cytoplasm)
   Genes: PFF1300w

13. PYK[ap]2, EC 2.7.1.40
   H + Phosphoenolpyruvate + gdp => Pyruvate + gtp  (apicoplast)
   Genes: PF10_0363

Genes: PF14_0378, PFC0831w, PF10_0363, PFE0150c, PFA0225w, PF14_0641, MAL13P1_186, PF10_0221, PFB0420w, PFA0340w, PFF1300w